TTC28 (tetratricopeptide repeat domain 28)
Signalling relations curated in SPIKE. Organism: Homo sapiens.

- Interacts with: ZNF862 (Y2H) [PMID 12421765]